Caption: Proposed carbon metabolism in H. pylori based on PM analysis and KEGG pathway predictions. Blue arrow denotes the absence of enzyme orthologue in the reaction.
Paper: Elucidation of the Metabolic Network of Helicobacter pylori J99 and Malaysian Clinical Strains by Phenotype Microarray. Woon Ching Lee, et al. Helicobacter. 2017 Feb;22(1):e12321. PMC5248604, F4
Pathway figure: Proposed carbon metabolism in H
